Relations of Homo sapiens CXCL8 in Comparative Toxicogenomics Database, through Pathway Commons (part 1 of 3)
Gene-to-gene relations here were derived automatically, often by joining two papers through a shared chemical. They need not mean that one gene acts on the other.

CXCL8 catalyses a step that follows the step catalysed by ADCYAP1 [PMID 15780010, 19926922]; ADCYAP1R1 [PMID 15780010, 19926922]; ADIPOQ [PMID 15780010, 19081562]; AKR1C4 [PMID 15780010, 21570127]; BMP2 [PMID 15780010, 20639315, 23313114]; CGA [PMID 15780010, 20926582]; CGB3 [PMID 15780010, 16085667, 18191855, 18832102, 19368227, 19541795 and 12 more]; CGB5 [PMID 15780010, 16085667, 18191855, 18832102, 19368227, 19541795 and 12 more]; CGB8 [PMID 15780010, 16085667, 18191855, 18832102, 19368227, 19541795 and 12 more]; CRH [PMID 15780010, 17170093]; CX3CL1 [PMID 15780010, 18292196]; CYP11A1 [PMID 11502818, 15780010, 15819722]; F2 [PMID 15780010, 22207716]; F2R [PMID 15780010, 22207716]; F2RL3 [PMID 15780010, 22207716]; FGF9 [PMID 15780010, 22798350, 22872763]; FSHB [PMID 15780010, 17099214, 17656051, 18325989, 18511507, 18535249 and 13 more]; GNRH1 [PMID 15780010, 19261682]; GSTA1 [PMID 15780010, 23650189]; GSTA3 [PMID 15780010, 18426392, 23650189]; HSD3B1 [PMID 15780010, 16054388]; IGF1 [PMID 15780010, 17656051, 19081562, 21239528, 21315524, 21885231 and 3 more]; LEP [PMID 15780010, 19849856]; LEPR [PMID 15780010, 19849856]; LHB [PMID 15780010, 16740971, 17154301, 19617652, 19926922, 21220312 and 7 more].
CXCL8 catalyses a step that follows the step catalysed by NAMPT [PMID 15780010, 23315983]; NOG [PMID 15780010, 20639315]; NR5A1 [PMID 15780010, 20045459]; PAEP [PMID 15780010, 15852231]; PAPPA [PMID 15780010, 20130263]; POMC [PMID 15780010, 19489000, 21332028]; PRL [PMID 12650681, 15780010]; RAD50 [PMID 15780010, 21520325]; SMAD2 [PMID 15780010]; SMAD3 [PMID 15780010]; TGFB1 [PMID 15780010, 18511507]; TNF [PMID 15780010, 16891052, 19092986]; VIP [PMID 15780010, 19926922].
CXCL8 catalyses a step that precedes the step catalysed by ABCC1 [PMID 17272743, 19053318, 28238931]; CYP1A1 [PMID 19879933, 28238931, 32227843]; CYP1B1 [PMID 19879933, 28238931]; CYP3A4 [PMID 2509067, 28238931]; GSTA1 [PMID 8886613, 9084911, 15946636, 28238931]; GSTA2 [PMID 9084911, 9877184, 15946636, 28238931]; GSTA4 [PMID 14727915, 28238931]; GSTM1 [PMID 6095330, 7826396, 8886613, 9084911, 9545290, 10973735 and 1 more]; GSTM2 [PMID 8924604, 10858281, 28238931]; GSTM3 [PMID 9545290, 28238931]; GSTP1 [PMID 7826396, 8886613, 9877184, 28238931]; GSTT1 [PMID 14727918, 28238931]; GSTZ1 [PMID 1846734, 28238931]; MPO [PMID 28238931]; PTH [PMID 10984371, 15891005]; TP53 [PMID 28238931, 29471073]; VDR [PMID 10984371, 15883634, 16048257].
CXCL8 changes the state of ABCA8 [PMID 25435355, 28238931]; ABCB11 [PMID 25435355, 28238931]; ABCC1 [PMID 15579473, 15628876, 28238931]; ABI3 [PMID 25435355, 28238931]; ABLIM1 [PMID 25435355, 28238931]; ADAMTS13 [PMID 25435355, 28238931]; ADAMTS16 [PMID 25435355, 28238931]; ADAMTS4 [PMID 25435355, 28238931]; ADCYAP1R1 [PMID 25435355, 28238931]; ADGRE2 [PMID 25435355, 28238931]; ADGRF3 [PMID 25435355, 28238931]; ADGRG5 [PMID 25435355, 28238931]; ADGRV1 [PMID 25435355, 28238931]; ADH1C [PMID 25435355, 28238931]; ADRA1B [PMID 25435355, 28238931]; ADRB2 [PMID 22167199, 28238931]; AFF2 [PMID 25435355, 28238931]; AGAP3 [PMID 25435355, 28238931]; AHCTF1 [PMID 25435355, 28238931]; AHNAK [PMID 25435355, 28238931]; AHR [PMID 1846074, 2833345, 3024361, 3040233, 6322977, 6329540 and 54 more]; AKR1B1 [PMID 11306073, 28238931]; AKT1 [PMID 33396024]; ALB [PMID 16404478, 23791970, 28238931]; ALG2 [PMID 10984371, 11298490, 15748943, 18997320].
CXCL8 changes the state of ALOX5 [PMID 7577949, 10984371, 11298490, 15748943]; ALPK1 [PMID 25435355, 28238931]; ALPK2 [PMID 25435355, 28238931]; ALPP [PMID 10984371, 11298490, 15748943, 16815919]; ALX3 [PMID 25435355, 28238931]; AMER1 [PMID 25435355, 28238931]; AMPD3 [PMID 25435355, 28238931]; ANK1 [PMID 25435355, 28238931]; ANKEF1 [PMID 25435355, 28238931]; ANKRD13B [PMID 25435355, 28238931]; ANKUB1 [PMID 25435355, 28238931]; ANO4 [PMID 25435355, 28238931]; ANXA5 [PMID 10984371, 11298490, 11578147, 15748943, 16076491]; AOC1 [PMID 10984371, 11298490, 12072962, 15748943]; AOX1 [PMID 25435355, 28238931]; AP4E1 [PMID 25435355, 28238931]; AP5Z1 [PMID 25435355, 28238931]; AQP6 [PMID 25435355, 28238931]; AQP7 [PMID 25435355, 28238931]; AR [PMID 10771140, 15589981, 24055644, 28238931, 28478275]; AREG; ARHGAP21 [PMID 25435355, 28238931]; ARHGAP32 [PMID 25435355, 28238931]; ARHGAP39 [PMID 25435355, 28238931]; ARHGAP9 [PMID 25435355, 28238931].
CXCL8 changes the state of ARID2 [PMID 25435355, 28238931]; ARID3C [PMID 25435355, 28238931]; ARNT [PMID 16972788, 20228066, 21507987, 28238931]; ARSA [PMID 25435355, 28238931]; ARSL [PMID 25435355, 28238931]; AS3MT [PMID 22955273, 25349987, 28238931]; ASAH1 [PMID 25435355, 28238931]; ASAP2 [PMID 25435355, 28238931]; ASB1 [PMID 25435355, 28238931]; ASPH [PMID 25435355, 28238931]; ASPRV1 [PMID 25435355, 28238931]; ATF4 [PMID 24515801, 28238931]; ATP10D [PMID 25435355, 28238931]; ATP13A1 [PMID 25435355, 28238931]; ATP8B3 [PMID 25435355, 28238931]; BAHD1 [PMID 25435355, 28238931]; BAIAP2L2 [PMID 25435355, 28238931]; BBS4 [PMID 25435355, 28238931]; BCORL1 [PMID 25435355, 28238931]; BICRAL [PMID 25435355, 28238931]; BID [PMID 10984371, 11298490, 12393170, 15748943, 16219905, 19284563 and 2 more]; BIRC6 [PMID 25435355, 28238931]; BLTP2 [PMID 25435355, 28238931]; BRCA1 [PMID 21507987, 28238931]; BTK [PMID 25435355, 28238931].
CXCL8 changes the state of BTNL9 [PMID 25435355, 28238931]; C3 [PMID 25435355, 28238931]; C5AR1 [PMID 25435355, 28238931]; CACNA1A [PMID 25435355, 28238931]; CACNA1E [PMID 25435355, 28238931]; CACNA1S [PMID 25435355, 28238931]; CACNG4 [PMID 25435355, 28238931]; CAD [PMID 25435355, 28238931]; CALM1 [PMID 10984371, 11298490, 15381065, 15628869, 15748943]; CAMK2B [PMID 25435355, 28238931]; CAMSAP1 [PMID 25435355, 28238931]; CAND1 [PMID 25435355, 28238931]; CAPN1 [PMID 10984371, 11298490, 15748943, 31398423]; CARD11 [PMID 25435355, 28238931]; CASP1 [PMID 28238931, 30726812]; CASP3 [PMID 12140745, 16041517, 18594523, 24036456, 24954032, 28238931 and 5 more]; CASP7 [PMID 24515801, 28238931]; CASP8 [PMID 16041517, 22951985, 24515801, 28238931]; CASP9 [PMID 16041517, 28238931, 30659931, 34597721]; CASR [PMID 10984371, 11298490, 15748943]; CCDC102A [PMID 25435355, 28238931]; CCDC168 [PMID 25435355, 28238931]; CCDC180 [PMID 25435355, 28238931]; CCL1 [PMID 16679317, 28238931]; CCL2 [PMID 10919993, 28238931].
CXCL8 changes the state of CCL5 [PMID 10919993, 28238931]; CCR1 [PMID 25435355, 28238931]; CD44 [PMID 20097212, 28238931]; CD59 [PMID 17045307, 28238931]; CDH15 [PMID 25435355, 28238931]; CDHR3 [PMID 25435355, 28238931]; CDK5R1 [PMID 10984371, 11298490, 15748943, 18242949]; CDKN2A [PMID 25435355, 28238931]; CDYL [PMID 25435355, 28238931]; CELF2 [PMID 25435355, 28238931]; CELF5 [PMID 25435355, 28238931]; CELSR1 [PMID 25435355, 28238931]; CFAP43 [PMID 25435355, 28238931]; CFAP46 [PMID 25435355, 28238931]; CFAP61 [PMID 25435355, 28238931]; CFAP91 [PMID 25435355, 28238931]; CFHR1 [PMID 25435355, 28238931]; CFP [PMID 25435355, 28238931]; CGB3 [PMID 24361490, 28238931]; CGB5 [PMID 24361490, 28238931]; CGB8 [PMID 24361490, 28238931]; CHRNA9 [PMID 25435355, 28238931]; CHRNB3 [PMID 25435355, 28238931]; CHSY3 [PMID 25435355, 28238931]; CILP2 [PMID 25435355, 28238931].
CXCL8 changes the state of CITED1 [PMID 25435355, 28238931]; CLCA2 [PMID 25435355, 28238931]; CLEC2A [PMID 25435355, 28238931]; CLSPN [PMID 25435355, 28238931]; CNR2 [PMID 25435355, 28238931]; CNTNAP5 [PMID 25435355, 28238931]; COL12A1 [PMID 25435355, 28238931]; COL5A3 [PMID 25435355, 28238931]; CP [PMID 10984371, 11298490, 15748943, 17242517]; CPAMD8 [PMID 25435355, 28238931]; CPNE6 [PMID 25435355, 28238931]; CPZ [PMID 25435355, 28238931]; CRISP3 [PMID 25435355, 28238931]; CROCC [PMID 25435355, 28238931]; CSMD1 [PMID 25435355, 28238931]; CSMD2 [PMID 25435355, 28238931]; CSMD3 [PMID 25435355, 28238931]; CTCFL [PMID 25435355, 28238931]; CTNNA2 [PMID 25435355, 28238931]; CYP1A1 [PMID 10496959, 10822009, 11339718, 12371477, 15056799, 16972788 and 24 more]; CYP21A2 [PMID 25435355, 28238931]; CYP24A1 [PMID 19244278, 28238931]; CYP2B6 [PMID 25435355, 28238931]; CYP2E1 [PMID 25435355, 28238931]; CYP3A4 [PMID 18206979, 28238931].
CXCL8 changes the state of CYP8B1 [PMID 25435355, 28238931]; DACT2 [PMID 25435355, 28238931]; DDN [PMID 25435355, 28238931]; DDX23 [PMID 25435355, 28238931]; DENND5B [PMID 25435355, 28238931]; DEPDC5 [PMID 25435355, 28238931]; DIAPH2 [PMID 25435355, 28238931]; DIPK2B [PMID 25435355, 28238931]; DISP1 [PMID 25435355, 28238931]; DLGAP1 [PMID 25435355, 28238931]; DLL1 [PMID 25435355, 28238931]; DMRTB1 [PMID 25435355, 28238931]; DNAH2 [PMID 25435355, 28238931]; DNAH7 [PMID 25435355, 28238931]; DNAH8 [PMID 25435355, 28238931]; DNAH9 [PMID 25435355, 28238931]; DNAJC5 [PMID 25435355, 28238931]; DNMT3B [PMID 25435355, 28238931]; DOP1B [PMID 25435355, 28238931]; DPM1 [PMID 25435355, 28238931]; DPP9 [PMID 25435355, 28238931]; DSG4 [PMID 25435355, 28238931]; DSN1 [PMID 25435355, 28238931]; DUOX2 [PMID 25435355, 28238931]; DUSP11 [PMID 25435355, 28238931].
CXCL8 changes the state of DYNC2I1 [PMID 25435355, 28238931]; DYRK1A [PMID 25435355, 28238931]; EGFR; EIF3B [PMID 25435355, 28238931]; EIF4G1 [PMID 25435355, 28238931]; ELAPOR2 [PMID 25435355, 28238931]; ELK1 [PMID 25435355, 28238931]; ELMOD2 [PMID 25435355, 28238931]; ELP1 [PMID 25435355, 28238931]; ELP6 [PMID 25435355, 28238931]; EMP2 [PMID 25435355, 28238931]; EPHB2 [PMID 25435355, 28238931]; EPS8L2 [PMID 25435355, 28238931]; ERBB2 [PMID 33396024]; ERCC5 [PMID 25435355, 28238931]; ERLIN1 [PMID 25435355, 28238931]; ESR1 [PMID 15253042, 16972788, 26149760, 28009930, 28238931, 29152682]; ETS2 [PMID 25435355, 28238931]; ETV3 [PMID 25435355, 28238931]; ETV6 [PMID 25435355, 28238931]; EVC2 [PMID 25435355, 28238931]; EVPL [PMID 25435355, 28238931]; F13B [PMID 25435355, 28238931]; F8 [PMID 10984371, 11298490, 11513607, 15748943, 25435355, 28238931]; FABP1 [PMID 25435355, 28238931].
CXCL8 changes the state of FAM171A1 [PMID 25435355, 28238931]; FAM228B [PMID 25435355, 28238931]; FANCA [PMID 25435355, 28238931]; FARP1 [PMID 25435355, 28238931]; FASLG [PMID 22951985, 28238931]; FBXL4 [PMID 25435355, 28238931]; FCER2 [PMID 25435355, 28238931]; FGD5 [PMID 25435355, 28238931]; FGFR1 [PMID 25435355, 28238931]; FLAD1 [PMID 25435355, 28238931]; FLG [PMID 25435355, 28238931]; FLNC [PMID 25435355, 28238931]; FREM1 [PMID 25435355, 28238931]; FREM2 [PMID 25435355, 28238931]; FREM3 [PMID 25435355, 28238931]; FRMPD4 [PMID 25435355, 28238931]; FUT10 [PMID 25435355, 28238931]; FUT2 [PMID 25435355, 28238931]; GABBR1 [PMID 10984371, 11298490, 15627515, 15748943]; GABBR2 [PMID 10984371, 11298490, 15627515, 15748943]; GAPDH [PMID 21827172, 28238931]; GAS6 [PMID 25435355, 28238931]; GAST [PMID 9277405, 10984371, 11298490, 15748943]; GATA4 [PMID 25435355, 28238931]; GBP4 [PMID 25435355, 28238931].
CXCL8 changes the state of GDPD2 [PMID 25435355, 28238931]; GNB4 [PMID 25435355, 28238931]; GOLIM4 [PMID 25435355, 28238931]; GOLM2 [PMID 25435355, 28238931]; GPAT3 [PMID 25435355, 28238931]; GPR149 [PMID 25435355, 28238931]; GPR179 [PMID 25435355, 28238931]; GREB1L [PMID 25435355, 28238931]; GRHL3 [PMID 25435355, 28238931]; GRIK3 [PMID 25435355, 28238931]; GSTA1 [PMID 12147362, 28238931]; GSTA3 [PMID 15454730, 15595823, 28238931]; GSTM1 [PMID 22085405, 28238931]; GSTZ1 [PMID 9396740, 11327815, 12852784, 15173170, 28238931]; GTF3C1 [PMID 25435355, 28238931]; GTF3C2 [PMID 25435355, 28238931]; GUCY1A1 [PMID 25435355, 28238931]; HAO1 [PMID 25435355, 28238931]; HARBI1 [PMID 25435355, 28238931]; HBEGF; HBG1 [PMID 25435355, 28238931]; HCAR2 [PMID 25435355, 28238931]; HCK [PMID 25435355, 28238931]; HCN1 [PMID 25435355, 28238931]; HECW1 [PMID 25435355, 28238931].
CXCL8 changes the state of HERC1 [PMID 25435355, 28238931]; HIF1A [PMID 20228066, 28238931]; HNRNPA0 [PMID 25435355, 28238931]; HNRNPCL2 [PMID 25435355, 28238931]; HPRT1 [PMID 28238931]; HRAS [PMID 9345283, 28238931]; HSD3B1 [PMID 25435355, 28238931]; HSP90AB1 [PMID 25435355, 28238931]; HTR1D [PMID 25435355, 28238931]; HTR3E [PMID 25435355, 28238931]; HUWE1 [PMID 25435355, 28238931]; HYKK [PMID 25435355, 28238931]; IDH3A [PMID 25435355, 28238931]; IFNA7 [PMID 25435355, 28238931]; IFNG [PMID 17079650, 18214930, 28238931]; IGFN1 [PMID 25435355, 28238931]; IKBKE [PMID 25435355, 28238931]; IL10 [PMID 18214930, 28238931]; IL10RA [PMID 25435355, 28238931]; IL11 [PMID 16002475, 28238931]; IL13 [PMID 17079650, 18214930, 28238931]; IL18R1 [PMID 25435355, 28238931]; IL1B [PMID 10984371, 11298490, 15748943, 20655936, 21320518, 21447443 and 1 more]; IL2 [PMID 10984371, 11298490, 15748943, 21320518]; IL21 [PMID 25435355, 28238931].
CXCL8 changes the state of IL4 [PMID 18214930, 28238931]; IL6 [PMID 16002475, 17079650, 22404339, 28238931, 29787794, 31748929]; ILRUN [PMID 25435355, 28238931]; INF2 [PMID 25435355, 28238931]; INHA [PMID 25435355, 28238931]; INPP1 [PMID 25435355, 28238931]; INSR [PMID 25435355, 28238931]; ISLR2 [PMID 25435355, 28238931]; ITGAV [PMID 20876236, 28238931]; ITGB1BP2 [PMID 10984371, 11298490, 15748943, 23184943]; ITGB3 [PMID 20876236, 28238931]; ITIH1 [PMID 10984371, 11298490, 15748943, 16768462]; ITIH2 [PMID 10984371, 11298490, 15748943, 16768462]; KALRN [PMID 25435355, 28238931]; KAT6B [PMID 25435355, 28238931]; KCNAB1 [PMID 25435355, 28238931]; KCNH7 [PMID 25435355, 28238931]; KCNN2 [PMID 25435355, 28238931]; KCTD15 [PMID 25435355, 28238931]; KDM1A [PMID 26149760, 28238931]; KIAA0319L [PMID 25435355, 28238931]; KIAA1210 [PMID 25435355, 28238931]; KIF12 [PMID 25435355, 28238931]; KLHL32 [PMID 25435355, 28238931]; KLHL4 [PMID 25435355, 28238931].
CXCL8 changes the state of KLK12 [PMID 25435355, 28238931]; KMT2D [PMID 25435355, 28238931]; KRT38 [PMID 25435355, 28238931]; KRT5 [PMID 25435355, 28238931]; KRTAP8-1 [PMID 25435355, 28238931]; LCK; LCP1 [PMID 25435355, 28238931]; LDHA [PMID 25435355, 28238931]; LEFTY2 [PMID 25435355, 28238931]; LHCGR [PMID 25435355, 28238931]; LINC02908 [PMID 25435355, 28238931]; LMNB2 [PMID 25435355, 28238931]; LPAR1 [PMID 25435355, 28238931]; LPP [PMID 25435355, 28238931]; LRRC55 [PMID 25435355, 28238931]; LTBP1 [PMID 25435355, 28238931]; MAB21L3 [PMID 25435355, 28238931]; MAGEA1 [PMID 25435355, 28238931]; MAGI2 [PMID 25435355, 28238931]; MAN1A2 [PMID 25435355, 28238931]; MAN2B2 [PMID 25435355, 28238931]; MAPK1 [PMID 33396024]; MAPK3 [PMID 33396024]; MARCO [PMID 10984371, 11298490, 15748943, 18836211]; MDM2 [PMID 15625077, 28238931].
CXCL8 changes the state of MED12 [PMID 25435355, 28238931]; MERTK [PMID 25435355, 28238931]; MFSD6L [PMID 25435355, 28238931]; MFSD9 [PMID 25435355, 28238931]; MGP [PMID 10984371, 11298490, 15748943, 18369157]; MIOX [PMID 25435355, 28238931]; MLKL [PMID 25435355, 28238931]; MLXIP [PMID 25435355, 28238931]; MMP19 [PMID 25435355, 28238931]; MMP2 [PMID 10984371, 11298490, 15147517, 15748943, 22314268, 28238931]; MMP26 [PMID 25435355, 28238931]; MMP27 [PMID 25435355, 28238931]; MMP9 [PMID 10984371, 11298490, 15147517, 15748943, 17015178, 22314268 and 1 more]; MOCS1 [PMID 25435355, 28238931]; MOG [PMID 25435355, 28238931]; MPO [PMID 25435355, 28238931]; MRNIP [PMID 25435355, 28238931]; MROH2B [PMID 25435355, 28238931]; MTA1 [PMID 25435355, 28238931]; MTR [PMID 25435355, 28238931]; MUC16 [PMID 25435355, 28238931]; MUC17 [PMID 25435355, 28238931]; MUC4 [PMID 25435355, 28238931]; MUCL3 [PMID 25435355, 28238931]; MXRA5 [PMID 25435355, 28238931].
CXCL8 changes the state of MYBL2 [PMID 25435355, 28238931]; MYH2 [PMID 25435355, 28238931]; MYH6 [PMID 25435355, 28238931]; MYLK3 [PMID 25435355, 28238931]; MYOG [PMID 25435355, 28238931]; MYOM2 [PMID 25435355, 28238931]; NBPF3 [PMID 25435355, 28238931]; NCEH1 [PMID 25435355, 28238931]; NCF1 [PMID 19559082, 28238931]; NEK7 [PMID 25435355, 28238931]; NELL1 [PMID 25435355, 28238931]; NEURL4 [PMID 25435355, 28238931]; NFAT5 [PMID 25435355, 28238931]; NFE2L2 [PMID 21507987, 28238931]; NFKB1 [PMID 17640567, 28238931]; NFKBIA; NGEF [PMID 25435355, 28238931]; NHS [PMID 25435355, 28238931]; NIBAN3 [PMID 25435355, 28238931]; NKRF [PMID 25435355, 28238931]; NLGN1 [PMID 25435355, 28238931]; NMBR [PMID 25435355, 28238931]; NMUR2 [PMID 25435355, 28238931]; NOP14 [PMID 25435355, 28238931]; NPC1L1 [PMID 25435355, 28238931].
CXCL8 changes the state of NPTN [PMID 25435355, 28238931]; NPTX1 [PMID 25435355, 28238931]; NR1I2 [PMID 23845848, 28238931]; NR2E3 [PMID 26149760, 28238931]; NRK [PMID 25435355, 28238931]; NSD3 [PMID 25435355, 28238931]; NTAQ1 [PMID 25435355, 28238931]; NUDT19 [PMID 25435355, 28238931]; NUGGC [PMID 25435355, 28238931]; NUP210L [PMID 25435355, 28238931]; NUP88 [PMID 25435355, 28238931]; NXF3 [PMID 25435355, 28238931]; NXPH4 [PMID 25435355, 28238931]; OCLN [PMID 10984371, 11054866, 11298490, 15748943]; OLFML1 [PMID 25435355, 28238931]; OPN1LW [PMID 25435355, 28238931]; OR10Q1 [PMID 25435355, 28238931]; OR2M3 [PMID 25435355, 28238931]; OR3A1 [PMID 25435355, 28238931]; OR4A47 [PMID 25435355, 28238931]; OR4A5 [PMID 25435355, 28238931]; OR4D1 [PMID 25435355, 28238931]; OR5AK2 [PMID 25435355, 28238931]; OR6C75 [PMID 25435355, 28238931]; OR6T1 [PMID 25435355, 28238931].
CXCL8 changes the state of OR9Q2 [PMID 25435355, 28238931]; OTOA [PMID 25435355, 28238931]; OTOF [PMID 25435355, 28238931]; OTUB1 [PMID 25435355, 28238931]; PABPC4L [PMID 25435355, 28238931]; PALM3 [PMID 25435355, 28238931]; PAMR1 [PMID 25435355, 28238931]; PAPPA [PMID 25435355, 28238931]; PARP1 [PMID 14660655, 16112521, 19041363, 20840854, 24036456, 24515801 and 5 more]; PATL2 [PMID 25435355, 28238931]; PCDH19 [PMID 10984371, 11298490, 15748943, 18469813, 25435355, 28238931]; PCDHB1 [PMID 25435355, 28238931]; PCDHB10 [PMID 25435355, 28238931]; PCDHB6 [PMID 25435355, 28238931]; PCDHGA1 [PMID 25435355, 28238931]; PCK1 [PMID 25435355, 28238931]; PCM1 [PMID 25435355, 28238931]; PCNX1 [PMID 25435355, 28238931]; PCSK5 [PMID 25435355, 28238931]; PCSK7 [PMID 25435355, 28238931]; PDGFB [PMID 25896968, 28238931]; PEAR1 [PMID 25435355, 28238931]; PEBP4 [PMID 25435355, 28238931]; PEX5 [PMID 25435355, 28238931]; PGK1 [PMID 25435355, 28238931].
CXCL8 changes the state of PGM2 [PMID 25435355, 28238931]; PHACTR1 [PMID 25435355, 28238931]; PHAF1 [PMID 25435355, 28238931]; PHF8 [PMID 25435355, 28238931]; PIGA [PMID 20202993, 22052432, 24105957, 28111842, 28238931, 28461126]; PIK3CG [PMID 25435355, 28238931]; PIWIL4 [PMID 25435355, 28238931]; PKD1 [PMID 25435355, 28238931]; PKD1L1 [PMID 25435355, 28238931]; PKDREJ [PMID 25435355, 28238931]; PKHD1 [PMID 25435355, 28238931]; PKM [PMID 25435355, 28238931]; PLCD4 [PMID 25435355, 28238931]; PLCG1 [PMID 25435355, 28238931]; PLD5 [PMID 25435355, 28238931]; PLS3 [PMID 25435355, 28238931]; PLXNA3 [PMID 25435355, 28238931]; PLXNA4 [PMID 25435355, 28238931]; PLXND1 [PMID 25435355, 28238931]; PMFBP1 [PMID 25435355, 28238931]; PML [PMID 25435355, 28238931]; PODXL [PMID 25435355, 28238931]; POLG [PMID 25435355, 28238931]; POU5F2 [PMID 25435355, 28238931]; PPEF1 [PMID 25435355, 28238931].
CXCL8 changes the state of PPP1R12C [PMID 25435355, 28238931]; PRAG1 [PMID 25435355, 28238931]; PRDM12 [PMID 25435355, 28238931]; PRICKLE2 [PMID 25435355, 28238931]; PRKACB [PMID 25435355, 28238931]; PRL [PMID 6197504, 10984371, 11298490, 15748943]; PRLR [PMID 6197504, 10984371, 11298490, 15748943]; PRPF19 [PMID 25435355, 28238931]; PRPF3 [PMID 25435355, 28238931]; PRR21 [PMID 25435355, 28238931]; PRRC2B [PMID 25435355, 28238931]; PTGER3 [PMID 25435355, 28238931]; PTH2R [PMID 25435355, 28238931]; PTK2 [PMID 10640419, 10984371, 11054866, 11298490, 12140745, 14660655 and 16 more]; PTPDC1 [PMID 25435355, 28238931]; PTPRM [PMID 25435355, 28238931]; PTPRT [PMID 25435355, 28238931]; R3HDML [PMID 25435355, 28238931]; RAB1A [PMID 25435355, 28238931]; RAP1GAP2 [PMID 25435355, 28238931]; RASSF2 [PMID 25435355, 28238931]; RBM28 [PMID 25435355, 28238931]; RBMS3 [PMID 25435355, 28238931]; RBPJL [PMID 25435355, 28238931]; RELA [PMID 17640567, 28238931].
CXCL8 changes the state of RFX4 [PMID 25435355, 28238931]; RGL4 [PMID 25435355, 28238931]; RGN [PMID 25435355, 28238931]; RHEX [PMID 25435355, 28238931]; RHOBTB1 [PMID 25435355, 28238931]; RHOBTB3 [PMID 25435355, 28238931]; RIMS1 [PMID 25435355, 28238931]; RIN3 [PMID 25435355, 28238931]; RNF122 [PMID 25435355, 28238931]; ROBO3 [PMID 25435355, 28238931]; ROBO4 [PMID 25435355, 28238931]; RPL13A [PMID 25435355, 28238931]; RPRD1A [PMID 25435355, 28238931]; RPS6; RPS6KA2 [PMID 25435355, 28238931]; RRAD [PMID 25435355, 28238931]; RREB1 [PMID 25435355, 28238931]; RSPO3 [PMID 25435355, 28238931]; RXRA [PMID 19244278, 28238931]; RYR1 [PMID 10984371, 11298490, 15381065, 15628869, 15748943]; RYR2 [PMID 25435355, 28238931]; RYR3 [PMID 25435355, 28238931]; S100A13 [PMID 10984371, 11298490, 15748943, 16766622]; S100A2 [PMID 10984371, 11298490, 15748943, 17239974]; S100A8 [PMID 10984371, 11298490, 15748943, 17050004].
CXCL8 changes the state of S100A9 [PMID 10984371, 11298490, 15748943, 17050004]; SAMD4A [PMID 25435355, 28238931]; SCHIP1 [PMID 25435355, 28238931]; SCN2B [PMID 25435355, 28238931]; SDK1 [PMID 25435355, 28238931]; SEPTIN11 [PMID 25435355, 28238931]; SERPINA12 [PMID 25435355, 28238931]; SERPINB12 [PMID 25435355, 28238931]; SETBP1 [PMID 25435355, 28238931]; SFN [PMID 25435355, 28238931]; SHKBP1 [PMID 25435355, 28238931]; SIGLECL1 [PMID 25435355, 28238931]; SIN3A [PMID 26149760, 28238931]; SIRT1 [PMID 28238931]; SKAP1 [PMID 25435355, 28238931]; SLC10A4 [PMID 25435355, 28238931]; SLC13A4 [PMID 25435355, 28238931]; SLC15A3 [PMID 25435355, 28238931]; SLC17A1 [PMID 25435355, 28238931]; SLC17A4 [PMID 25435355, 28238931]; SLC22A2 [PMID 25435355, 28238931]; SLC24A4 [PMID 25435355, 28238931]; SLC25A31 [PMID 25435355, 28238931]; SLC26A3 [PMID 25435355, 28238931]; SLC26A7 [PMID 25435355, 28238931].
CXCL8 changes the state of SLC38A5 [PMID 25435355, 28238931]; SLC44A5 [PMID 25435355, 28238931]; SLC6A18 [PMID 25435355, 28238931]; SLCO1C1 [PMID 25435355, 28238931]; SLITRK5 [PMID 25435355, 28238931]; SMARCA1 [PMID 25435355, 28238931]; SMYD4 [PMID 25435355, 28238931]; SNAI1 [PMID 25435355, 28238931]; SNX20 [PMID 25435355, 28238931]; SOCS3 [PMID 28238931, 31748929]; SOD1 [PMID 10984371, 11298490, 15748943, 28238931, 31162603]; SORBS2 [PMID 25435355, 28238931]; SOWAHB [PMID 25435355, 28238931]; SPAG16 [PMID 25435355, 28238931]; SPATA31G1 [PMID 25435355, 28238931]; SPG7 [PMID 25435355, 28238931]; SPINK5 [PMID 25435355, 28238931]; SPTA1 [PMID 25435355, 28238931]; SPTB [PMID 25435355, 28238931]; SREBF1 [PMID 25435355, 28238931]; SSPOP [PMID 25435355, 28238931]; STAG3 [PMID 25435355, 28238931]; STAT3 [PMID 28238931, 31748929, 33396024]; STON1 [PMID 25435355, 28238931]; STRA8 [PMID 25435355, 28238931].
CXCL8 changes the state of SUGT1 [PMID 10984371, 11298490, 15748943, 23184943]; SUV39H1 [PMID 28238931, 32062438]; SYK; SYNGR4 [PMID 25435355, 28238931]; TAF1 [PMID 25435355, 28238931]; TAFA2 [PMID 25435355, 28238931]; TAP2 [PMID 25435355, 28238931]; TARDBP [PMID 28238931, 28476168]; TAS2R4 [PMID 25435355, 28238931]; TASL [PMID 25435355, 28238931]; TBC1D2 [PMID 25435355, 28238931]; TBC1D28 [PMID 25435355, 28238931]; TCP11L1 [PMID 25435355, 28238931]; TFF1 [PMID 16972788, 28238931]; TGFA; THEMIS [PMID 25435355, 28238931]; THSD7A [PMID 25435355, 28238931]; TJP1 [PMID 10984371, 11054866, 11298490, 15748943]; TK1 [PMID 26091049, 28238931, 32087850]; TLR9 [PMID 25435355, 28238931]; TMC1 [PMID 25435355, 28238931]; TMC8 [PMID 25435355, 28238931]; TMEM117 [PMID 25435355, 28238931]; TMEM131 [PMID 25435355, 28238931]; TMEM143 [PMID 25435355, 28238931].
CXCL8 changes the state of TMEM151A [PMID 25435355, 28238931]; TMEM259 [PMID 25435355, 28238931]; TMEM68 [PMID 25435355, 28238931]; TMEM92 [PMID 25435355, 28238931]; TNF [PMID 15792794, 17079650, 17092623, 21447443, 25435355, 28238931 and 1 more]; TNFAIP6 [PMID 10984371, 11298490, 15748943, 16768462]; TNFRSF11A [PMID 25435355, 28238931]; TNFRSF8 [PMID 25435355, 28238931]; TNKS2 [PMID 25435355, 28238931]; TNN [PMID 25435355, 28238931]; TNNC1 [PMID 10984371, 11298490, 15748943, 18212018]; TOR1AIP2 [PMID 25435355, 28238931]; TP53 [PMID 9314051, 12807757, 15625077, 20624995, 22044530, 22319594 and 2 more]; TP73 [PMID 20624995, 28238931]; TPO [PMID 25435355, 28238931]; TRABD2A [PMID 25435355, 28238931]; TRAM1 [PMID 25435355, 28238931]; TRDMT1 [PMID 25435355, 28238931]; TRIM15 [PMID 25435355, 28238931]; TRMT6 [PMID 25435355, 28238931]; TRPC5 [PMID 25435355, 28238931]; TRPV2 [PMID 25435355, 28238931]; TSPAN16 [PMID 25435355, 28238931]; TSPOAP1 [PMID 25435355, 28238931]; TTN [PMID 25435355, 28238931].
CXCL8 changes the state of TUBGCP2 [PMID 25435355, 28238931]; TUT7 [PMID 25435355, 28238931]; TYSND1 [PMID 25435355, 28238931]; UBE4B [PMID 25435355, 28238931]; UBQLNL [PMID 25435355, 28238931]; UBR4 [PMID 25435355, 28238931]; UGT1A1 [PMID 21507987, 28238931]; UGT1A9 [PMID 21507987, 28238931]; UGT2B10 [PMID 25435355, 28238931]; UHRF1 [PMID 25435355, 28238931]; UMOD [PMID 10984371, 11298490, 15748943, 35263610]; UNC13C [PMID 25435355, 28238931]; UNC13D [PMID 25435355, 28238931]; UNC80 [PMID 25435355, 28238931]; UQCC4 [PMID 25435355, 28238931]; USF3 [PMID 25435355, 28238931]; USH1G [PMID 25435355, 28238931]; USP28 [PMID 25435355, 28238931]; USP38 [PMID 25435355, 28238931]; UTRN [PMID 25435355, 28238931]; VCAN [PMID 25435355, 28238931]; VDR [PMID 19244278, 22837390, 28238931]; VTN [PMID 25435355, 28238931]; VWF [PMID 25435355, 28238931]; WDR17 [PMID 25435355, 28238931].
CXCL8 changes the state of WDR44 [PMID 25435355, 28238931]; WNT2 [PMID 25435355, 28238931]; WNT5A [PMID 10984371, 11298490, 15748943, 24658506]; XCR1 [PMID 25435355, 28238931]; ZAN [PMID 25435355, 28238931]; ZAP70 [PMID 25435355, 28238931]; ZBED4 [PMID 25435355, 28238931]; ZBTB34 [PMID 25435355, 28238931]; ZBTB38 [PMID 25435355, 28238931]; ZBTB40 [PMID 25435355, 28238931]; ZDHHC19 [PMID 25435355, 28238931]; ZFP42 [PMID 25435355, 28238931]; ZKSCAN1 [PMID 25435355, 28238931]; ZNF181 [PMID 25435355, 28238931]; ZNF280C [PMID 25435355, 28238931]; ZNF329 [PMID 25435355, 28238931]; ZNF541 [PMID 25435355, 28238931]; ZNF563 [PMID 25435355, 28238931]; ZNF607 [PMID 25435355, 28238931]; ZNF653 [PMID 25435355, 28238931]; ZNF665 [PMID 25435355, 28238931]; ZNF683 [PMID 25435355, 28238931]; ZNF883 [PMID 25435355, 28238931]; ZSCAN5B [PMID 25435355, 28238931].
CXCL8 controls consumption of benzo[a]pyrene [PMID 28238931]; chelidonine [PMID 28238931]; ethanol [PMID 28238931].
CXCL8 controls expression of ABCB1; ARG1 [PMID 20711410]; ARG2 [PMID 20711410]; BCL2 [PMID 22015448]; BCL2L1; CCND1 [PMID 22015448, 33396024]; CD44 [PMID 33396024]; CDH1 [PMID 33396024]; CEACAM8; CTSB [PMID 32512068]; CXCR1; CXCR2; CYP1A1 [PMID 28238931]; CYP1B1 [PMID 28238931]; CYP26A1 [PMID 17218384]; ERBB2 [PMID 33396024]; HOXA1; ICAM1; IL1B; ITGAM; KLF5; MMP9 [PMID 22015448]; PCNA [PMID 33396024]; PTGS2; SNAI1 [PMID 33396024].
CXCL8 controls expression of SNAI2 [PMID 33396024]; TWIST1 [PMID 33396024]; VIM [PMID 33396024]; XIAP.
CXCL8 controls production of Ca ++ [PMID 11298490, 15748943]; NADP [PMID 28238931]; benzo[a]pyrene [PMID 28238931]; glutathione [PMID 28238931]; glutathione disulfide [PMID 28238931]; inositol phosphate [PMID 14505796].
CXCL8 has its expression controlled by ACE2 [PMID 26862037]; ADIPOQ; ADRB2 [PMID 9258252, 11675405]; AHR [PMID 17823304, 21316925, 21640702, 21753779, 21756928, 22762504]; ALB [PMID 14676436, 16908450]; ATF2 [PMID 17036053, 30090515]; ATF3 [PMID 28185985, 34364923]; ATM [PMID 37483094]; BAG1 [PMID 20858459]; BID [PMID 17000667, 20506652]; BRD4 [PMID 24759736]; CAT [PMID 9628260, 21316925, 21997482]; CAV1 [PMID 33469865]; CD14 [PMID 23680697]; CFTR [PMID 33206642]; CNR2 [PMID 10218491, 10821843, 15115777]; CSF3 [PMID 35798096]; CTNND1 [PMID 20172018]; CXCL12; CXCL16 [PMID 34653535]; CXCR4; CYP1A1 [PMID 17823304]; CYP3A4 [PMID 22785256]; CYSLTR1 [PMID 20083671]; DDIT3 [PMID 21220698].
CXCL8 has its expression controlled by EDN1; EGFR [PMID 16197369, 16289596, 16687414, 16908450]; EGR1 [PMID 17707346, 29787794]; EIF2AK2 [PMID 18599499]; EIF2AK3 [PMID 27578021]; ELAVL1 [PMID 19591856]; ERBB2 [PMID 33396024]; ESR2 [PMID 19059307, 20404318]; FOS [PMID 7510691, 16197369, 16809637, 16846747]; FOSL1 [PMID 15256456, 31639410]; FOXO3 [PMID 33146789]; GATA2 [PMID 29966605]; GATA3 [PMID 29966605]; GNRHR [PMID 12574206]; GSTM1 [PMID 22867088]; GSTO1; HMGB1 [PMID 22014880]; HNRNPD [PMID 21135123]; IFNG [PMID 15779068, 21572044, 21878375]; IKBKB [PMID 21220698]; IL10 [PMID 1744584, 1940369, 1940799, 7594602, 7902377, 8102388 and 13 more]; IL13 [PMID 15869882, 30169750]; IL17A [PMID 29501574]; IL1A [PMID 8006454]; IL1B [PMID 14676436, 21878375, 24609059].
CXCL8 has its expression controlled by IL1RN [PMID 32316988]; IL24; IL32; IL33; IL4 [PMID 15698409, 15869882, 23688403]; INS [PMID 28628672]; IRAK1 [PMID 21220698, 23680697, 30169750]; IRAK4 [PMID 21220698]; JUN [PMID 7510691, 15256456, 16197369, 16809637, 16846747]; JUNB; KHSRP [PMID 2663993, 2664463, 3260265, 8234276, 8413215, 8413306 and 10 more]; KLF5 [PMID 30639269]; LCN2 [PMID 24570342]; LRCH4 [PMID 30523158]; LY96 [PMID 20700758, 23680697, 28063877, 29111459]; MAL [PMID 21220698]; MAPK14 [PMID 20143454, 23851002]; MAVS [PMID 27183587]; MIR143 [PMID 23748240]; MIR145 [PMID 30639269]; MIR218-2 [PMID 28864214]; MIR22 [PMID 28161397]; MIR337 [PMID 34697729]; MIR6515 [PMID 35798096]; MYD88 [PMID 21220698, 23680697, 24080332].
CXCL8 has its expression controlled by NAT10 [PMID 35877022]; NFE2L2 [PMID 21753779]; NFKB1 [PMID 2663993, 2664463, 3260265, 8234276, 8413215, 8413306 and 15 more]; NFKBIA [PMID 10072544, 10521501, 12393170, 21220698]; NLRP10 [PMID 29501574]; NOD2 [PMID 22003189]; NQO1 [PMID 16905640, 19059883]; NTS; OLR1 [PMID 34653535]; ORMDL3 [PMID 27784618]; P2RY11 [PMID 19815812]; PIK3CA; PKM [PMID 24894820]; PLA2G1B; PPARGC1A [PMID 37497868]; PPP2CA [PMID 22205926]; PPP2R1A [PMID 22223484]; PRKCZ [PMID 20920494]; PTEN [PMID 22532600]; RELA [PMID 2663993, 2664463, 3260265, 8234276, 8413215, 8413306 and 22 more]; RELB [PMID 18418899]; RIGI [PMID 27183587]; SCARB1 [PMID 34653535]; SFTPA1 [PMID 11781168, 14617519]; SFTPA2 [PMID 11781168, 14617519].
CXCL8 has its expression controlled by SIRT1 [PMID 20463039, 23199342]; SIRT3 [PMID 27125970]; SKP2 [PMID 34697729]; SRC [PMID 16611624]; SRSF3 [PMID 24284797]; SSB; TAC1; TGFA [PMID 21756928]; TLR2 [PMID 21220698, 30169750]; TLR3 [PMID 18779317]; TLR4 [PMID 21956143, 22014880, 23680697, 27183587]; TNF [PMID 8006454, 11336536, 15866594, 15899819, 16173061, 18434080 and 8 more]; TNFRSF1A [PMID 28864214]; TNFSF10 [PMID 18226269, 19509267, 19643600]; TP53 [PMID 18779317]; TRAF6 [PMID 21220698]; TRIB3 [PMID 21220698].
CXCL8 has its state changed by ABCB1 [PMID 15112361, 15180920, 17588137, 17884996, 18958421, 19135038 and 8 more]; ABCC1 [PMID 10919993, 12018890, 12485947, 12504668, 15498506, 15561710 and 11 more]; ABCC11 [PMID 19100307, 20718756, 27605418]; ABCC2 [PMID 8398164, 8584542, 10051702, 10359894, 10919993, 15744755 and 36 more]; ABCC4 [PMID 18191106, 19100307, 21483698, 22162766, 27605418]; ABCG2 [PMID 10919993, 17032904, 18829547, 19100307, 19232821, 20332504 and 3 more]; ABL1 [PMID 9609743, 10051702, 16849647, 29452068]; ACE [PMID 14738173, 17709599, 18832182, 21533553, 23526216]; ADH1B [PMID 15499379]; ADH1C [PMID 15138216]; ADH4 [PMID 19182438]; ADIPOQ [PMID 16517565, 19081562, 19401270]; ADRB2 [PMID 17369603, 17709599, 18832182, 21533553, 23526216, 24904980]; AGL [PMID 17665966, 21682256, 24700805, 35264022]; AGT; AGTR1 [PMID 10051702, 10359894, 10919993, 15744755, 17450221, 17618502 and 30 more]; AHCY [PMID 16715183, 18487201]; AHR [PMID 8738555, 17665966, 17823304, 21682256, 35264022]; AKR1B10 [PMID 21187079, 30806763]; AKR1C1 [PMID 19879285, 23458896, 30406992, 36399404]; AKR1C2 [PMID 19879285, 30406992]; AKR1C3 [PMID 8969274, 15337792, 16263811, 16517565, 19010312, 19401270 and 15 more]; AKR7A2 [PMID 8969274, 10919993, 15337792, 19706323, 20302854, 20457211 and 5 more]; AKT1 [PMID 17082639]; ALB [PMID 8969274, 11961005, 15337792, 19706323, 20302854, 20457211 and 3 more].